C1c-C5a:*-*:C1b+C8y+O1a-C1b+C8y+O5a
KEGG reaction class RC01491 (atom-type changes at the reaction centre, the different atoms and the matched atoms)

Substrate-product pairs:
  Lobeline / Lobelanine
  13(1)-Hydroxy-magnesium-protoporphyrin IX 13-monomethyl ester / 13(1)-Oxo-magnesium-protoporphyrin IX 13-monomethyl ester
  4-(N-Nitrosomethylamino)-1-(3-pyridyl)-1-butanone / 4-(Methylnitrosamino)-1-(3-pyridyl)-1-butanol
  Norsolorinic acid / (1'S)-Averantin

Reactions:
  13(1)-Hydroxy-magnesium-protoporphyrin IX 13-monomethyl ester + NADPH + H+ + Oxygen <=> 13(1)-Oxo-magnesium-protoporphyrin IX 13-monomethyl ester + NADP+ + 2 H2O (R06266)
  13(1)-Hydroxy-magnesium-protoporphyrin IX 13-monomethyl ester + S-Adenosyl-L-methionine <=> 13(1)-Oxo-magnesium-protoporphyrin IX 13-monomethyl ester + 5'-Deoxyadenosine + L-Methionine (R06269)
  Lobelanine <=> Lobeline (R08424)
  4-(N-Nitrosomethylamino)-1-(3-pyridyl)-1-butanone + NADPH + H+ <=> 4-(Methylnitrosamino)-1-(3-pyridyl)-1-butanol + NADP+ (R09420)
  (1'S)-Averantin + NADP+ <=> Norsolorinic acid + NADPH + H+ (R10309)

Pathways:
  Aflatoxin biosynthesis (rn00254)
  Porphyrin metabolism (rn00860)
  Tropane, piperidine and pyridine alkaloid biosynthesis (rn00960)
  Metabolism of xenobiotics by cytochrome P450 (rn00980)
  Metabolic pathways (rn01100)
  Biosynthesis of secondary metabolites (rn01110)

Orthologs:
  carbonyl reductase 1 [EC:1.1.1.184 1.1.1.189 1.1.1.197] (K00079)
  carbonyl reductase 2 [EC:1.1.1.184] (K00081)
  carbonyl reductase 3 [EC:1.1.1.184] (K00084)
  20alpha/3alpha-hydroxysteroid dehydrogenase / dihydrodiol dehydrogenase [EC:1.1.1.149 1.1.1.357 1.3.1.20] (K00212)
  anaerobic magnesium-protoporphyrin IX monomethyl ester cyclase [EC:1.21.98.3] (K04034)
  magnesium-protoporphyrin IX monomethyl ester (oxidative) cyclase [EC:1.14.13.81] (K04035)
  corticosteroid 11-beta-dehydrogenase isozyme 1 [EC:1.1.1.146] (K15680)
  norsolorinic acid ketoreductase [EC:1.1.1.349] (K17644)
